Protoporphyrin-IX biosynthesis in Methanospirillum hungatei JF-1 (strain ATCC 27890 / DSM 864 / NBRC 100397 / JF-1)

Class: Porphyrin-containing compound metabolism

Sub-pathway: 5-aminolevulinate from L-glutamyl-tRNA(Glu)
Step 1 of 2: Glutamyl-tRNA reductase, gene hemA (Mhun_2562), UniProt Q2FTL0, EC 1.2.1.70
  (S)-4-amino-5-oxopentanoate + tRNA(Glu) + NADP(+) = L-glutamyl-tRNA(Glu) + NADPH + H(+) [RHEA:12344]
  Function: Catalyzes the NADPH-dependent reduction of glutamyl-tRNA(Glu) to glutamate 1-semialdehyde (GSA).
  Evidence for the pathway: by sequence model
Step 2 of 2: Glutamate-1-semialdehyde 2,1-aminomutase, gene hemL (Mhun_2560), UniProt Q2FTK5, EC 5.4.3.8
  (S)-4-amino-5-oxopentanoate = 5-aminolevulinate [RHEA:14265]
  Cofactors: pyridoxal 5'-phosphate
  Location: Cytoplasm
  Evidence for the pathway: by sequence model
